MNXR131806: carboxylesterase

Reaction: hexadecanoate + H(+) + 4-methylumbelliferone = 4-Methylumbelliferyl palmitate + H2O
Mass and charge balanced.
EC numbers: 3.1.1.1 (carboxylesterase)

The same reaction in each source database:
- SABIO-RK 13166: H2O + 4-Methylumbelliferyl palmitate = Palmitate + 4-Methylumbelliferone
